Organism: Marinobacter nauticus (strain ATCC 700491 / DSM 11845 / VT8) (Marinobacter aquaeolei)

Sub-pathway: L-methionine from L-homocysteine (MetE route)
Step 1 of 1: 5-methyltetrahydropteroyltriglutamate--homocysteine methyltransferase, gene metE (Maqu_0809), UniProt A1TYT7, EC 2.1.1.14
  5-methyltetrahydropteroyltri-L-glutamate + L-homocysteine = tetrahydropteroyltri-L-glutamate + L-methionine [RHEA:21196]
  Cofactors: Zn(2+)
  Function: Catalyzes the transfer of a methyl group from 5-methyltetrahydrofolate to homocysteine resulting in methionine formation.
  Evidence for the pathway: by sequence model

Sub-pathway: O-succinyl-L-homoserine from L-homoserine
Step 1 of 1: Homoserine O-succinyltransferase, gene metXS (Maqu_0532), UniProt A1TY14, EC 2.3.1.46
  L-homoserine + succinyl-CoA = O-succinyl-L-homoserine + CoA [RHEA:22008]
  Location: Cytoplasm
  Evidence for the pathway: by sequence model

Pathway: L-methionine biosynthesis via de novo pathway (amino-acid biosynthesis) in Marinobacter nauticus (strain ATCC 700491 / DSM 11845 / VT8) (Marinobacter aquaeolei).
